Signal recognition particle receptor subunit alpha (gene SRPR, UniProt P08240, HMDBP08586, locus 11q24.2); also called DP-alpha, Docking protein alpha, SR-alpha

Organism: Homo sapiens
Location: Peripheral membrane protein; Endoplasmic reticulum membrane
General function: Involved in nucleotide binding
Specific function: Component of the SRP (signal recognition particle) receptor. Ensures, in conjunction with the signal recognition particle, the correct targeting of the nascent secretory proteins to the endoplasmic reticulum membrane system
Domains: SRP54 (PF00448), SRP54_N (PF02881), SRP-alpha_N (PF04086)

Associated metabolites
Guanosine triphosphate

Gene Ontology
Component: signal recognition particle receptor complex; receptor complex; protein complex; macromolecular complex
Function: ribonucleoprotein binding; gtpase activity; signal recognition particle binding; gtp binding; guanyl ribonucleotide binding; guanyl nucleotide binding; nucleoside-triphosphatase activity; nucleotide binding; purine nucleotide binding; binding; pyrophosphatase activity; catalytic activity; hydrolase activity, acting on acid anhydrides, in phosphorus-containing anhydrides; hydrolase activity, acting on acid anhydrides; hydrolase activity; protein binding
Process: protein targeting to membrane; cotranslational protein targeting to membrane; srp-dependent cotranslational protein targeting to membrane; transport; protein targeting; intracellular protein transport; establishment of localization; protein transport

References
PMID 14702039, PMID 15489334, PMID 15592455, PMID 18669648, PMID 19369195, PMID 16554811, PMID 3340536, PMID 16439358, PMID 16675701